MNXR155670: D Alanine lipoteichoic acid ligase

Reaction: Lipoteichoic acid n16 Lactis specific (MNXM1092215) + 600 D-alanine (MNXM1105731) + 600 ATP (MNXM3) = Lipoteichoic acid n16 with 038 ala substitutions (MNXM1092218) + 600 ADP (MNXM40333) + 600 phosphate (MNXM9)
Not balanced or not checked.
Compounds:
- Lipoteichoic acid n16 Lactis specific (MNXM1092215; biggM:LTA_LLA)
- D-alanine (MNXM1105731; chebi:57416), C3H7NO2, charge 0, SMILES C[C@@H]([NH3+])C(=O)[O-]
- ATP (MNXM3; chebi:30616), C10H12N5O13P3, charge -4, SMILES NC1=NC=NC2=C1N=CN2[C@@H]1O[C@H](COP(=O)([O-])OP(=O)([O-])OP(=O)([O-])[O-])[C@@H](O)[C@H]1O
- Lipoteichoic acid n16 with 038 ala substitutions (MNXM1092218; biggM:LTAala_LLA)
- ADP (MNXM40333; chebi:456216), C10H12N5O10P2, charge -3, SMILES NC1=NC=NC2=C1N=CN2[C@@H]1O[C@H](COP(=O)([O-])OP(=O)([O-])[O-])[C@@H](O)[C@H]1O
- phosphate (MNXM9; chebi:43474), HO4P, charge -2, SMILES [H]OP(=O)([O-])[O-]

The same reaction in each source database:
- BiGG DALTAL_LLA (D Alanine lipoteichoic acid ligase): 6 ADP C10H12N5O10P2 + 6 Phosphate + 0.01 Lipoteichoic acid  n16  with 038 ala substitutions = 6 D-Alanine + 6 ATP C10H12N5O13P3 + 0.01 Lipoteichoic acid  n16  Lactis specific
